Reaction: 4-Hydroxylamino-2,6-dinitrotoluene + NADPH + H+ <=> 4-Amino-2,6-dinitrotoluene + NADP+ + H2O
KEGG reaction R08019

Equation:
4-Hydroxylamino-2,6-dinitrotoluene + NADPH + H+ <=> 4-Amino-2,6-dinitrotoluene + NADP+ + H2O

Compounds:
- H2O (C00001, H2O)
- NADPH (C00005, C21H30N7O17P3)
- NADP+ (C00006, C21H29N7O17P3)
- H+ (C00080, H)
- 4-Hydroxylamino-2,6-dinitrotoluene (C16392, C7H7N3O5)
- 4-Amino-2,6-dinitrotoluene (C16394, C7H7N3O4)

Substrate-product pairs:
- NADPH / NADP+ (RC00001)
- 4-Hydroxylamino-2,6-dinitrotoluene / 4-Amino-2,6-dinitrotoluene (RC01760)

Pathways:
- Nitrotoluene degradation (map00633)
- Microbial metabolism in diverse environments (map01120)

Enzymes:
- (EC 1.7.1.-)

Comment:
- nitroreductase
